EC 3.1.1.105: 3-O-acetylpapaveroxine carboxylesterase

Class: Hydrolases (EC 3.-.-.-) > Acting on ester bonds (EC 3.1.-.-) > Carboxylic ester hydrolases (EC 3.1.1.-)
Reaction catalysed:
- 3-O-acetylpapaveroxine + H2O = narcotine hemiacetal + acetate + H(+)
Rhea reactions: 3-O-acetylpapaveroxine + H2O = narcotine hemiacetal + acetate + H(+) (RHEA:57400)
Comments:
- The enzyme, characterized from the plant Papaver somniferum (opium poppy), participates in the biosynthesis of the isoquinoline alkaloid noscapine.
Pathways recorded on its proteins:
- Alkaloid biosynthesis (2)

Swiss-Prot proteins (2 in 1 organisms):
- Papaver somniferum (Opium poppy): CXE1 (I3PLR2), CXE2 (A0A0A1EQ07)
